MNXR171461: reaction in the MetaNetX namespace

Reaction: N(6)-methyl-L-lysyl(4)-[histone H3] + 2-oxoglutarate + O2 = L-lysyl(4)-[histone H3] + formaldehyde + CO2 + succinate
Not balanced or not checked.
Compounds:
- N(6)-methyl-L-lysyl(4)-[histone H3] (MNXM1091105; rheaG:15543)
- 2-oxoglutarate (MNXM1368744; chebi:16810), C5H4O5, charge -2, SMILES O=C([O-])CCC(=O)C(=O)[O-]
- O2 (MNXM735438; chebi:15379), O2, charge 0, SMILES O=O
- L-lysyl(4)-[histone H3] (MNXM1091108; rheaG:15547)
- formaldehyde (MNXM1364673; chebi:16842), CH2O, charge 0, SMILES [H]C([H])=O
- CO2 (MNXM13; chebi:16526), CO2, charge 0, SMILES O=C=O
- succinate (MNXM25; chebi:30031), C4H4O4, charge -2, SMILES O=C([O-])CCC(=O)[O-]

The same reaction in each source database:
- Rhea 60220: N(6)-methyl-L-lysyl(4)-[histone H3] + 2-oxoglutarate + O2 = L-lysyl(4)-[histone H3] + formaldehyde + succinate + CO2
